Reaction: a protein with correct disulfide bonds (MNXM21364) = a protein with incorrect disulfide bonds (MNXM21365)
Not balanced or not checked.

The same reaction in each source database:
- MetaCyc: a protein with incorrect disulfide bonds => a protein with correct disulfide bonds
- ModelSEED: Proteins-with-incorrect-disulfides = Proteins-with-correct-disulfides

Names: protein disulfide-isomerase; 5.3.4.1-RXN.c; Protein disulfide isomerase; S-S rearrangase; 5.3.4.1-RXN.p; 5.3.4.1-RXN.d; 5.3.4.1-RXN.r
EC numbers: 5.3.4.1 (protein disulfide-isomerase)
Source identifiers: MetaCyc 5.3.4.1-RXN, ModelSEED rxn18983, ModelSEED rxn18984, ModelSEED rxn27621, ModelSEED rxn27622
MetaNetX MNXR115628
